DCN1 (SGD:S000004118)
GO-CAM causal activity model. Organism: Saccharomyces cerevisiae S288C.

Annotated activities:
- DCN1 has cullin family protein binding; input CDC53 [mutant phenotype: PMID 18206966]
- DCN1 acts in protein neddylation [mutant phenotype: PMID 15988528]
- DCN1 acts in protein neddylation (input CDC53) [mutant phenotype: PMID 18206966]
- DCN1 has protein-macromolecule adaptor activity; input CDC53; input UBC12 [mutant phenotype: PMID 18206966]
- DCN1 has ubiquitin conjugating enzyme binding; input UBC12 [direct assay: PMID 18206966]
- DCN1 has ubiquitin-like protein binding [direct assay: PMID 15988528]
Other statements:
- DCN1 has no recorded location [no data found: GO_REF:0000015]